MNXR96110: Linoleate desaturase (2'-18:4(5Z,9Z,12Z,15Z)/18:3(9Z,12Z,15Z)/16:0)

Reaction: 2 NADH + 2'-O-all-cis-5,9,12,15-octadecatetraenoyl-sulfoquinovosyldiacylglycerol (2'-18:4(5,9,12,15)/18:2(9Z,12Z)/16:0) + O2 = 2'-O-all-cis-5,9,12,15-octadecatetraenoyl-sulfoquinovosyldiacylglycerol (2'-18:4(5,9,12,15)/18:3(9Z,12Z,15Z)/16:0) + 2 NAD(+) + 2 H2O
Not balanced or not checked.
Compounds:
- NADH (MNXM10; chebi:57945), C21H27N7O14P2, charge -2, SMILES NC(=O)C1=CN([C@@H]2O[C@H](COP(=O)([O-])OP(=O)([O-])OC[C@H]3O[C@@H](N4C=NC5=C4N=CN=C5N)[C@H](O)[C@@H]3O)[C@@H](O)[C@H]2O)C=CC1
- 2'-O-all-cis-5,9,12,15-octadecatetraenoyl-sulfoquinovosyldiacylglycerol (2'-18:4(5,9,12,15)/18:2(9Z,12Z)/16:0) (MNXM146489; biggM:asqdca1829Z12Z160)
- O2 (MNXM735438; chebi:15379), O2, charge 0, SMILES O=O
- 2'-O-all-cis-5,9,12,15-octadecatetraenoyl-sulfoquinovosyldiacylglycerol (2'-18:4(5,9,12,15)/18:3(9Z,12Z,15Z)/16:0) (MNXM146874; biggM:asqdca1839Z12Z15Z160)
- NAD(+) (MNXM8; chebi:57540), C21H26N7O14P2, charge -1, SMILES NC(=O)C1=CC=C[N+]([C@@H]2O[C@H](COP(=O)([O-])OP(=O)([O-])OC[C@H]3O[C@@H](N4C=NC5=C4N=CN=C5N)[C@H](O)[C@@H]3O)[C@@H](O)[C@H]2O)=C1
- H2O (WATER; mnx:WATER), H2O, charge 0, SMILES [H]O[H]

The same reaction in each source database:
- BiGG ASQDCADS1839Z12Z15Z160 (Linoleate desaturase (2'-18:4(5Z,9Z,12Z,15Z)/18:3(9Z,12Z,15Z)/16:0)): 2 H2O H2O + 2 Nicotinamide adenine dinucleotide + 2'-O-all-cis-5,9,12,15-octadecatetraenoyl-sulfoquinovosyldiacylglycerol (2'-18:4(5,9,12,15)/18:3(9Z,12Z,15Z)/16:0) = 2 Nicotinamide adenine dinucleotide - reduced + O2 O2 + 2'-O-all-cis-5,9,12,15-octadecatetraenoyl-sulfoquinovosyldiacylglycerol (2'-18:4(5,9,12,15)/18:2(9Z,12Z)/16:0)
- ModelSEED rxn34866 (linoleate desaturase (2'-18:4(5Z,9Z,12Z,15Z)/18:3(9Z,12Z,15Z)/16:0); R_ASQDCADS1839Z12Z15Z160): 2 NADH + O2 + 2 H+ + 2'-O-all-cis-5,9,12,15-octadecatetraenoyl-sulfoquinovosyldiacylglycerol (2'-18:4(5,9,12,15)/18:2(9Z,12Z)/16:0) = 2 H2O + 2 NAD + 2'-O-all-cis-5,9,12,15-octadecatetraenoyl-sulfoquinovosyldiacylglycerol (2'-18:4(5,9,12,15)/18:3(9Z,12Z,15Z)/16:0)
